# 5-Carboxyamino-1-(5-phospho-D-ribosyl)imidazole
KEGG compound C15667

[Properties]
Formula: C9H14N3O9P
Exact mass: 339.0468
Mol weight: 339.20

[Reactions]
ATP + Aminoimidazole ribotide + HCO3- <=> ADP + Orthophosphate + 5-Carboxyamino-1-(5-phospho-D-ribosyl)imidazole (R07404, EC 6.3.4.18)
5-Carboxyamino-1-(5-phospho-D-ribosyl)imidazole <=> 1-(5-Phospho-D-ribosyl)-5-amino-4-imidazolecarboxylate (R07405, EC 5.4.99.18)

[Pathways]
Purine metabolism (map00230)
Metabolic pathways (map01100)
Biosynthesis of secondary metabolites (map01110)

[Modules]
De novo purine biosynthesis, PRPP + glutamine => IMP (M00048)

[Cross-references]
PubChem: 47204994
ChEBI: 48000
J-GLOBAL: J2.795.736F
